Automatic matches of the figure's words to Homo sapiens gene names (unchecked): MMP2, VEGFA, VEGFC, SRC

Caption: Combating inflammation promoted by KSHV infection: KSHV infection promotes pro-inflammatory lipid mediators of arachidonic acid pathway and the enzymes involved in their synthesis. Inhibiting these lipid mediators and the enzymes involved in their synthesis has shown efficacy in downregulating KSHV latent gene expression. This schematic has been divided into two sections showing inflammatory COX-2 (, ,, ; ; , ,), and LO pathways induced upon KSHV infection (). Upregulation of COX-2/PGE2 in KSHV infected cells promotes tube formation, angiogenesis, pro-inflammatory cytokine and chemokine release, cell survival, and cell invasion. 5LO/LTB4 upregulation promotes monocyte adhesion, chemotaxis, and transmigration. Reducing the levels of these lipid mediators by using their specific inhibitors (indomethacin, nimesulide, NS-398, Zileuton, MK866), gene silencing, or blocking PGE2 receptors (EP receptors) showed promise in downregulating KSHV gene expression (LANA1, vFLIP, vCyclin, LANA2, K5, vMIPs), angiogenesis (VEGFs), inflammatory cytokines (GRO, RANTES), and inflammation associated signaling cascades (pSrc, PI3K, and pNFκB; , ,, , ; ; , ,).
Paper: Arachidonic Acid Derived Lipid Mediators Influence Kaposi’s Sarcoma-Associated Herpesvirus Infection and Pathogenesis. Jayashree A. Chandrasekharan, et al. Front Microbiol. 2019;10:358. PMC6422901, FIGURE 4
Pathway figure: Combating inflammation promoted by KSHV infection: KSHV infection promotes pro-inflammatory lipid mediators of arachidonic acid pathway and the enzymes involved in their synthesis
